nicotinic acid D-ribonucleotide (Homo sapiens): relations recorded in INOH
The pairs below are inferred automatically from reactions and complexes. Any citations are for those, not for the pair itself. Where INOH names a whole class, such as kinases, every member is listed, tested or not.

nicotinic acid D-ribonucleotide is produced from Diphosphate.